MNXR175761: 2-oxopent-5-chloro-3-enoate decarboxylase

Reaction: CO2 (MNXM13) + (3Z)-5-chloro-2-oxopent-3-enoate (MNXM9883) = H(+) (MNXM1) + (3Z)-2-chloro-5-oxohex-3-enedioate (MNXM722934)
Mass and charge balanced.
Compounds:
- CO2 (MNXM13; chebi:16526), CO2, charge 0, SMILES O=C=O
- (3Z)-5-chloro-2-oxopent-3-enoate (MNXM9883; metacycM:CPD-11169), C5H4ClO3, charge -1, SMILES O=C([O-])C(=O)/C=C\CCl
- H(+) (MNXM1; mnx:PROTON), H, charge 1, SMILES [H+]
- (3Z)-2-chloro-5-oxohex-3-enedioate (MNXM722934; metacycM:CPD-11019), C6H3ClO5, charge -2, SMILES O=C([O-])C(=O)/C=C\C(Cl)C(=O)[O-]

The same reaction in each source database:
- ModelSEED rxn20888 (2-oxopent-5-chloro-3-enoate decarboxylase; RXN-10246.c): H+ + 2-oxopent-5-chloro-3-enoate = CO2 + 2-oxo-5-chloro-4-pentenoate
